BioModels BIOMD0000000698: Reed2004 - Methionine Cycle

Organism: Homo sapiens
Publication: PMID 14637052
Annotated as: GO:0033528

Reed2004 - Methionine Cycle
This model is described in the article:
A mathematical model of the methionine cycle.
Reed MC, Nijhout HF, Sparks R, Ulrich CM.
J. Theor. Biol. 2004 Jan; 226(1): 33-43
Abstract:
Building on the work of Martinov et al. (2000), a mathematical model is developed for the methionine cycle. A large amount of information is available about the enzymes that catalyse individual reaction steps in the cycle, from methionine to S-adenosylmethionine to S-adenosylhomocysteine to homocysteine, and the removal of mass from the cycle by the conversion of homocysteine to cystathionine. Nevertheless, the behavior of the cycle is very complicated since many substrates alter the activities of the enzymes in the reactions that produce them, and some can also alter the activities of other enzymes in the cycle. The model consists of four differential equations, based on known reaction kinetics, that can be solved to give the time course of the concentrations of the four main substrates in the cycle under various circumstances. We show that the behavior of the model in response to genetic abnormalities and dietary deficiencies is similar to the changes seen in a wide variety of experimental studies. We conduct computational "experiments" that give understanding of the regulatory behavior of the methionine cycle under normal conditions and the behavior in the presence of genetic variation and dietary deficiencies.

Compartments: Compartment (size 1)

Species
- Metin: initial 200; fixed
- Methionine: initial 53.5; KEGG C00073; CHEBI:16811
- AdoMet: initial 137.6; KEGG C00019; CHEBI:33442
- AdoHcy: initial 13.2; NCIT:C103149; KEGG C00021
- Homocysteine: initial 0.88; KEGG C00155; CHEBI:17230
- 5mTHF: symbol _5mTHF; initial 5.2; fixed; CHEBI:67016
- Cystathionine: initial 0; KEGG C02291; CHEBI:17755

Reactions
1. V_MAT-I: Methionine => AdoMet
   rate = Compartment * function_for_V_MATI(V_max_MATI, K_m_MATI, Methionine, AdoMet, K_i_MATI)
   EC 2.5.1.6
2. V_MAT-III: Methionine => AdoMet
   rate = Compartment * function_for_V_MATIII(V_max_MATIII, Methionine, K_m1_MATIII, K_m2_MATIII)
   EC 2.5.1.6
3. V_METH: AdoMet => AdoHcy
   rate = Compartment * function_for_V_METH(V_max_METH, AdoMet, K_m2_METH_A, K_m1_METH)
   KEGG K06219
4. V_GNMT: AdoMet => AdoHcy
   rate = Compartment * function_for_V_GMNT(V_max_GNMT, K_m_GNMT, AdoMet, AdoHcy, K_i_GNMT)
   KEGG K00552, EC 2.1.1.20
5. V_AH: AdoHcy <=> Homocysteine
   rate = Compartment * function_for_V_AH(alpha_1, AdoHcy, alpha_2, Homocysteine)
   EC 3.3.1.1
6. V_MS: Homocysteine + 5mTHF => Methionine
   rate = Compartment * function_for_V_MS(V_max_MS, _5mTHF, Homocysteine, K_d_MS, K_m_Hcy_MS, K_m_5mTHF_MS)
   EC 2.1.1.13
7. V_BHMT: Homocysteine => Methionine
   modifiers: AdoMet, AdoHcy
   rate = Compartment * function_for_V_BHMT(AdoMet, AdoHcy, V_max_BHMT, Homocysteine, K_m_BHMT)
   EC 2.1.1.5, KEGG K00544
8. V_CBS: Homocysteine => Cystathionine
   modifiers: AdoMet (raises the rate), AdoHcy (raises the rate)
   rate = Compartment * function_for_V_CBS(beta_1, AdoMet, AdoHcy, beta_2, Homocysteine)
   KEGG K01697, EC 4.2.1.22
9. METIN: Metin => Methionine
   rate = Compartment * k1 * Metin
   with k1 = 1

Rules and equations
- Metin = {200 if time < 2 or time >= 8; otherwise {300 if time >= 2 and time < 5; otherwise {100 if time >= 5 and time < 8; otherwise 200}}}
- K_m1_MATIII = 20000 / (1 + 5.7 * (AdoMet / (AdoMet + 600))^2)
- K_m1_METH = 1 * (1 + AdoHcy / 4)

Functions
- function_for_V_MATI(V_max_mati, K_m_mati, MET, AdoMet, K_i_meti) = V_max_mati / (1 + K_m_mati / MET * (1 + AdoMet / K_i_meti))
- function_for_V_MATIII(V_max_matiii, Met, K_m1_MATIII, K_m2_MATIII) = V_max_matiii / (1 + K_m1_MATIII * K_m2_MATIII / (Met^2 + Met * K_m2_MATIII))
- function_for_V_GMNT(V_max_GMNT, K_m_GMNT, AdoMet, AdoHcy, K_i_GMNT) = V_max_GMNT / (1 + (K_m_GMNT / AdoMet)^2.3) * 1 / (1 + AdoHcy / K_i_GMNT)
- function_for_V_METH(V_max_METH, AdoMet, K_m2_METH_A, K_m1_METH) = V_max_METH / (1 + K_m1_METH / AdoMet + K_m2_METH_A + K_m2_METH_A * K_m1_METH / AdoMet)
- function_for_V_MS(V_max_MS, mTHF, Hcy, K_d_MS, K_m_Hcy_MS, K_m_mTHF_MS) = V_max_MS * mTHF * Hcy / (K_d_MS * K_m_Hcy_MS + K_m_Hcy_MS * mTHF + K_m_mTHF_MS * Hcy + mTHF * Hcy)
- function_for_V_CBS(beta1, AdoMet, AdoHcy, beta2, Hcy) = (beta1 * (AdoMet + AdoHcy) - beta2) * Hcy
- function_for_V_BHMT(AdoMet, AdoHcy, V_max_bhmt, Hcy, K_m_BHMT) = (0.7 - 0.025 * (AdoMet + AdoHcy - 150)) * V_max_bhmt * Hcy / (K_m_BHMT + Hcy)
- function_for_V_AH(alpha1, AdoHcy, alpha2, Hcy) = alpha1 * (AdoHcy - alpha2 * Hcy)

Parameters
V_max_MATI = 561; K_m_MATI = 41; K_i_MATI = 50; V_max_MATIII = 22870; K_m2_MATIII = 21.1; V_max_GNMT = 10600; K_m_GNMT = 4500; K_i_GNMT = 20; V_max_METH = 4521; K_m2_METH_A = 10; alpha_1 = 100; alpha_2 = 10
beta_1 = 1.7; beta_2 = 30; V_max_MS = 500; K_m_Hcy_MS = 0.1; K_m_5mTHF_MS = 25; K_d_MS = 1; V_max_BHMT = 2500; K_m_BHMT = 12